dTTP:alpha-D-galactose-1-phosphate thymidylyltransferase
KEGG reaction R02329

Equation
dTTP + alpha-D-Galactose 1-phosphate <=> Diphosphate + dTDP-galactose

Compounds
  Diphosphate (C00013, H4P2O7)
  alpha-D-Galactose 1-phosphate (C00446, C6H13O9P)
  dTTP (C00459, C10H17N2O14P3)
  dTDP-galactose (C02097, C16H26N2O16P2)

Substrate-product pairs
  alpha-D-Galactose 1-phosphate / dTDP-galactose (RC00002)

Enzymes
  galactose-1-phosphate thymidylyltransferase (EC 2.7.7.32)

Cross-references
  RHEA: 17168
